ARG82 regulon
Saccharomyces cerevisiae S288c, YEASTRACT+

Systematic name: YDR173C
Product: inositol polyphosphate multikinase
Targets: 57 genes: 0 with DNA binding evidence, 57 with expression evidence, 0 with both
Sign: positive means that the factor raises the gene's expression

Microarray analysis - WT vs TF Deletion (indirect evidence; Reimand 2010, PMID 20385592). Strain BY4741; S288C; R1158. Condition: Standard YPD conditions Dataset ewxtracted from The Longhorn Array Database (LAD). Transcription factor gene deletion. Genes positively regulated (19):
PDS1, KIN1, SMB1, VHT1, MVB12, GSY2, YLR269C, ERO1, TOS6, CHS1, PMS1, SIS1, STI1, MBF1, HSP82, RLM1, SWI1, CUR1, HXT12

Microarray analysis - WT vs TF Deletion (indirect evidence; Reimand 2010, PMID 20385592). Strain BY4741; S288C; R1158. Condition: Standard YPD conditions Dataset ewxtracted from The Longhorn Array Database (LAD). Transcription factor gene deletion. Genes negatively regulated (38):
PHO5, PHO89, FEN2, SNF3, PHM6, MRX10, RAD34, RMT2, PET117, MPS2, ALK1, YGR045C, BCD1, SPL2, YIL102C, BMT5, YIL089W, DCG1, YJL215C, YJR056C, BIR1, YKL115C, YKR032W, SPC34, SKG1,
VBA5, BOP2, YLR296W, RCH1, MIH1, ECM5, CEF1, ADG3, YNL017C, CIN5, YOR333C, CSM4, MF(ALPHA)1
